EBAG9: innate immunity interactions
Curated in InnateDB. Organism: Homo sapiens.

CHUK interacts with EBAG9 (physical association; EBAG9 dna). chromatin immunoprecipitation assays, epithelial cell, breast adenocarcinoma cell line, PMID 15808510; cross-linking study, PMID 15808510
EBAG9 physically interacts with ESR1 (physical interaction; EBAG9 dna). chromatin immunoprecipitation assays, epithelial cell, breast adenocarcinoma cell line, PMID 15808510; cross-linking study, PMID 15808510